Pathway: lipoprotein biosynthesis (diacylglyceryl transfer)
Organism: Streptococcus equi subsp. zooepidemicus (strain H70)

Class: Protein modification

Member: Phosphatidylglycerol--prolipoprotein diacylglyceryl transferase, gene lgt (SZO_06140), UniProt C0MCZ9, EC 2.5.1.145
  L-cysteinyl-[prolipoprotein] + a 1,2-diacyl-sn-glycero-3-phospho-(1'-sn-glycerol) = an S-1,2-diacyl-sn-glyceryl-L-cysteinyl-[prolipoprotein] + sn-glycerol 1-phosphate + H(+) [RHEA:56712]
  Location: Cell membrane; Multi-pass membrane protein
  Function: Catalyzes the transfer of the diacylglyceryl group from phosphatidylglycerol to the sulfhydryl group of the N-terminal cysteine of a prolipoprotein, the first step in the formation of mature lipoproteins.
  Evidence for the pathway: by sequence model
